Reaction: hydrogencarbonate [side 1] + glutathione [side 1] + prostaglandin E1 [side 2] = hydrogencarbonate [side 2] + glutathione [side 2] + prostaglandin E1 [side 1]
Mass and charge balanced. Transport between compartments.

The same reaction in each source database:
- BiGG: Reduced glutathione [extracellular] + Bicarbonate [extracellular] + Prostaglandin E1 [cytosol] = Reduced glutathione [cytosol] + Bicarbonate [cytosol] + Prostaglandin E1 [extracellular]
- VMH: Bicarbonate [cytosol] + Reduced glutathione [cytosol] + prostaglandin E1(1-) [extracellular] => Bicarbonate [extracellular] + prostaglandin E1(1-) [cytosol] + Reduced glutathione [extracellular]

Names: Resistance-Nodulation-Cell Division (RND)
EC numbers: 2.A.60.1.2
Source identifiers: BiGG r2328, VMH r2328
MetaNetX MNXR106225
